EC 2.7.1.23: NAD+ kinase (BRENDA) (part 5 of 6)
Reaction: ATP + NAD+ = ADP + NADP+

Post-translational modification:
- phosphoprotein (Akt-mediated phosphorylation of NAD+ kinase stimulates its activity to increase NADP+ production through relief of an autoinhibitory function inherent to its amino terminus. NAD+ kinase (isoform 3) lacking this regulatory region exhibits constitutively increased activity); Homo sapiens [Hoxhaj 2019]
- phosphoprotein (phosphorylation of NAD+ kinase by a protein kinase C isoform, possibly PKCdelta, in stimulated neutrophils results in a rapid increase in its activity); Homo sapiens [Rabani 2020]

Variants:
- NADK1-deficient mutant exhibits sensitivity to gamma irradiation and paraquat-induced oxidative stress; Arabidopsis thaliana [Kawai 2008a]
- NADK2-deficient mutant grows slowly, is sensitive to environmental stress, which leads to oxidative stress, and shows reduced chlorophyll content. NADK1-deficient mutant exhibits sensitivity to gamma irradiation and paraquat-induced oxidative stress; Arabidopsis thaliana [Kawai 2008a]
- enzyme knockout mutant, growth inhibition and smaller rosette leaves than wild-type, with pale yellow colour. Mutant plant show a reduced chlorophyll content, and hypersensitivity to environmental stress such as UV-B, drought, heat shock and salinity; Arabidopsis thaliana [Chai 2005]
- mutant for NadF is lethal; Bacillus subtilis [Kawai 2008a]
- mutants of the NAD kinase gene are lethal; Salmonella enterica, Mycobacterium tuberculosis [Kawai 2008a]
- sensitivity of NADK(-) cells to oxidative stress is the same as that of the control cells; Homo sapiens [Kawai 2008a]
- triple mutant utr1yef1pos5 is lethal; Saccharomyces cerevisiae [Kawai 2008a]
- triple mutant utr1yef1pos5 is lethal. Double mutant utr1pos5 is lethal against the SEY6210.5 and S288c backgrounds; Saccharomyces cerevisiae [Kawai 2008a]
- triple mutant utr1yef1pos5 is lethal. Double mutant utr1pos5 is lethal against the SEY6210.5 and S288c backgrounds. Mutant for POS5 shows several phenotypes related to decreased NADPH concentration in the mitochondria, and consequently, decreased mitochondrial function; Saccharomyces cerevisiae [Kawai 2008a]
- D45N (only minor changes, its active site is similar to that of the wild-type enzyme with the ligand present in the same conformation. The asparagine adopts the same buried conformation as the aspartate but does not form any hydrogen bond with NAD. Mutation results in a 10fold decrease in activity); Listeria monocytogenes [Poncet-Montange 2007]
- G183R (decrease both in NAD+ kinase and NADH kinase activity); Micrococcus flavus [Mori 2005b]
- G190A (no enzymic activity); Mycobacterium tuberculosis [Raffaelli 2004]
- G198A (no enzymic activity); Mycobacterium tuberculosis [Raffaelli 2004]
- G207A (no enzymic activity); Mycobacterium tuberculosis [Raffaelli 2004]
- G208A (decrease in Vmax-value); Mycobacterium tuberculosis [Raffaelli 2004]
- H223E (is twice less active than the wild-type on the biologically relevant substrate NAD. In contrast, its activity toward di-(5'-thioadenosine) is increased 2fold); Listeria monocytogenes [Poncet-Montange 2007]
- L192A (no enzymic activity); Mycobacterium tuberculosis [Raffaelli 2004]
- P117S (the mutation results in increased ATP-NAD+ kinase activity and ATP-NADH kinase activity); Corynebacterium glutamicum, Corynebacterium glutamicum subsp. lactofermentum [Shi 2012a]
- P196A (no enzymic activity); Mycobacterium tuberculosis [Raffaelli 2004]
- P57S (the mutation results in increased ATP-NAD+ kinase activity and ATP-NADH kinase activity); Corynebacterium glutamicum, Corynebacterium glutamicum subsp. lactofermentum [Shi 2012a]
- P57S/P117S (the double mutation only exhibits a little higher activity than P117S-single point mutation. The catalytic efficiency of the mutant improves greatly, which is 6.8 (for NAD+) and 3.2fold (for ATP) higher than that of the wild type enzyme); Corynebacterium glutamicum, Corynebacterium glutamicum subsp. lactofermentum [Shi 2012a]
- R175E (no conversion of NAD+ kinase activity to NADH kinase activity); Escherichia coli [Mori 2005b]
- R175G (shows both ATP-dependent NAD+ kinase activity and NADH kinase activity); Escherichia coli [Mori 2005b]
- R175H (shows both ATP-dependent NAD+ kinase activity and NADH kinase activity); Escherichia coli [Mori 2005b]
- R175I (no conversion of NAD+ kinase activity to NADH kinase activity); Escherichia coli [Mori 2005b]
- R175K (no conversion of NAD+ kinase activity to NADH kinase activity); Escherichia coli [Mori 2005b]
- R175Q (shows both ATP-dependent NAD+ kinase activity and NADH kinase activity); Escherichia coli [Mori 2005b]
- R175T (shows both ATP-dependent NAD+ kinase activity and NADH kinase activity); Escherichia coli [Mori 2005b]
- S199A (decrease in Vmax-value); Mycobacterium tuberculosis [Raffaelli 2004]
- S57P (the variation is associated with the decreased enzyme activity); Corynebacterium glutamicum, Corynebacterium glutamicum subsp. lactofermentum [Shi 2012a]
- T195A (kinetic parameters similar to wild-type); Mycobacterium tuberculosis [Raffaelli 2004]
- T197A (no enzymic activity); Mycobacterium tuberculosis [Raffaelli 2004]
- T200A (no enzymic activity); Mycobacterium tuberculosis [Raffaelli 2004]
- Y202A (no enzymic activity); Mycobacterium tuberculosis [Raffaelli 2004]

Subunits:
- 1 * 60000; Strongylocentrotus purpuratus [Li 2018]
- ? x 110000; Arabidopsis thaliana [Kawai 2008a]
- ? x 58000; Arabidopsis thaliana [Kawai 2008a]
- Ca2+-dependent calmodulin-binding domain near N-terminal extension of isoform NADK2; Arabidopsis thaliana [Turner 2004]
- x * 109200; Arabidopsis thaliana [Li 2018]
- x * 29500, calculated from amino acid sequence; Entamoeba histolytica [Jeelani 2013]
- x * 31000, SDS-PAGE; Synechocystis sp., Staphylococcus aureus [Gao 2012, Prasad 2017]
- x * 32000, recombinant enzyme, SDS-PAGE; Entamoeba histolytica [Jeelani 2013]
- x * 35000; Arabidopsis thaliana [Li 2018]
- x * 39114, calculation from nucleotide sequence; Micrococcus flavus [Kawai 2003]
- x * 46000; Saccharomyces cerevisiae [Kawai 2008a]
- x * 58200; Arabidopsis thaliana [Li 2018]
- dimer (2 * 30000); Bacillus subtilis [Li 2018]
- dimer (2 * 30000, SDS-PAGE); Bacillus subtilis [Garavaglia 2003]
- dimer (2 * 32000, SDS-PAGE); Sphingomonas sp. [Ochiai 2004]
- dimer (or tetramer); Archaeoglobus fulgidus [Li 2018]
- dimer (or tetramer, crystallization data); Mycobacterium tuberculosis [Garavaglia 2004]
- dimer (or trimer, 2 * 33000, SDS-PAGE); Mycobacterium tuberculosis [Raffaelli 2004]
- dimer (without effectors, NadK exists as an equilibrium mixture of dimers and tetramers but is converted entirely to tetramers in the presence of the inhibitor NADPH. Comparison of NadK kinetic parameters with pool sizes of NADH and NADPH suggests that NadK is substantially inhibited during normal growth and, thus, can increase its activity greatly in response to temporary drops in the pools of inhibitory NADH and NADPH. The primary inhibitor is NADPH during aerobic growth and NADH during anaerobic growth); Salmonella enterica [Grose 2006]
- hexamer (4 * 49228, calculation from nucleotide sequence); Homo sapiens [Lerner 2001]
- hexamer (6 * 30000); Escherichia coli [Li 2018]
- hexamer (6 * 30000, SDS-PAGE); Escherichia coli [Kawai 2001]
- homodimer (2 * 30000); Bacillus subtilis [Kawai 2008a]
- homodimer (2 * 32000); Sphingomonas sp. A1 [Kawai 2008a]
- homodimer (2 * 43000, SDS-PAGE); Homo sapiens [Ohashi 2012]
- homodimer (2 * 43300, calculated from amino acid sequence); Homo sapiens [Ohashi 2012]
- homodimer (2 * 45000); Homo sapiens [Li 2018]
- homodimer (2 x 34000); Micrococcus luteus [Kawai 2008a]
- homodimer (2 x 38000); Arabidopsis thaliana [Kawai 2008a]
- homohexamer (6 * 60000); Saccharomyces cerevisiae [Kawai 2008a]
- homohexamer (6 * 60000, Utr1p); Saccharomyces cerevisiae [Kawai 2008a]
- homohexamer (6 x 30000); Escherichia coli [Kawai 2008a]
- homooctamer (6 * 60000, Yef1p); Saccharomyces cerevisiae [Kawai 2008a]
- homooctamer (8 * 60000); Saccharomyces cerevisiae [Kawai 2008a]
- homotetramer (2 * 34300, SDS-PAGE); Corynebacterium glutamicum [Lindner 2010]
- homotetramer (4 * 36000, SDS-PAGE); Corynebacterium glutamicum, Corynebacterium glutamicum subsp. lactofermentum [Shi 2012a]
- homotetramer (4 * 37000); Pyrococcus horikoshii [Kawai 2008a]
- homotetramer (4 * 43000, SDS-PAGE); Homo sapiens [Ohashi 2011]
- homotetramer (4 * 49000); Homo sapiens [Kawai 2008a, Li 2018]
- homotetramer (4 x 35000); Mycobacterium tuberculosis [Kawai 2008a]
- homotetramer (4 x 49000); Homo sapiens [Kawai 2008a]
- homotetramer (4 x 64000); Methanocaldococcus jannaschii [Kawai 2008a]
- homotetramer (crystallography); Listeria monocytogenes [Poncet-Montange 2007]
- octamer (8 * 34000, SDS-PAGE); Columba sp. [Apps 1975]
- octamer (8 * 60000, SDS-PAGE); Saccharomyces cerevisiae [Shi 2005]
- oligomer (x * 32000, SDS-PAGE); Cyberlindnera jadinii [Butler 1982]
- tetramer (2 * 32000); Sphingomonas sp. [Li 2018]
- tetramer (4 * 31000 SDS-PAGE); Saccharomyces cerevisiae [Tseng 1979]
- tetramer (4 * 37000); Pyrococcus horikoshii [Li 2018]
- tetramer (4 * 37000, SDS-PAGE); Pyrococcus horikoshii [Sakuraba 2005]
- tetramer (or dimer); Archaeoglobus fulgidus [Li 2018]
- tetramer (or dimer, crystallization data); Mycobacterium tuberculosis [Garavaglia 2004]
- tetramer (without effectors, NadK exists as an equilibrium mixture of dimers and tetramers but is converted entirely to tetramers in the presence of the inhibitor NADPH. Comparison of NadK kinetic parameters with pool sizes of NADH and NADPH suggests that NadK is substantially inhibited during normal growth and, thus, can increase its activity greatly in response to temporary drops in the pools of inhibitory NADH and NADPH. The primary inhibitor is NADPH during aerobic growth and NADH during anaerobic growth); Salmonella enterica [Grose 2006]
- trimer (or dimer, 3 * 33000, SDS-PAGE); Mycobacterium tuberculosis [Raffaelli 2004]

Molecular weight:
- 109200 Da; Arabidopsis thaliana [Turner 2004]
- 109200 Da (subunit); Arabidopsis thaliana [Li 2018]
- 110000 Da (isoform NADK2); Arabidopsis thaliana [Kawai 2008a]
- 124000 Da (equilibrium sedimentation); Saccharomyces cerevisiae [Tseng 1979]
- 140000 Da (gel filtration); Corynebacterium glutamicum, Corynebacterium glutamicum subsp. lactofermentum [Shi 2012a]
- 145000 Da (gel filtration); Pyrococcus horikoshii [Sakuraba 2005]
- 167500 Da (gel filtration); Corynebacterium glutamicum [Lindner 2010]
- 169000 Da (gel filtration); Homo sapiens [Williams 1985]
- 172000 Da (gel filtration); Homo sapiens [Ohashi 2011]
- 180000 Da (gel filtration); Escherichia coli [Kawai 2001]
- 200000 Da (gel filtration); Bos taurus, Homo sapiens [Lerner 2001]
- 260000 Da (non-denaturing PAGE); Cyberlindnera jadinii [Butler 1982]
- 270000 Da (gel filtration); Columba sp. [Apps 1975]
- 29500 Da (x * 29500, calculated from amino acid sequence); Entamoeba histolytica [Jeelani 2013]
- 30000 Da (2 * 30000); Bacillus subtilis [Kawai 2008a]
- 30000 Da (2 * 30000, SDS-PAGE); Bacillus subtilis [Garavaglia 2003]
- 30000 Da (6 * 30000, SDS-PAGE); Escherichia coli [Kawai 2001]
- 30000 Da (subunit); Escherichia coli [Li 2018]
- 31000 Da (4 * 31000 SDS-PAGE); Saccharomyces cerevisiae [Tseng 1979]
- 31000 Da (SDS-PAGE); Staphylococcus aureus [Prasad 2017]
- 31000 Da (x * 31000, SDS-PAGE); Synechocystis sp. [Gao 2012]
- 32000 Da (2 * 32000); Sphingomonas sp. A1 [Kawai 2008a]
- 32000 Da (2 * 32000, SDS-PAGE); Sphingomonas sp. [Ochiai 2004]
- 32000 Da (x * 32000, SDS-PAGE); Cyberlindnera jadinii [Butler 1982]
- 32000 Da (x * 32000, recombinant enzyme, SDS-PAGE); Entamoeba histolytica [Jeelani 2013]
- 33000 Da (or dimer, 3 * 33000, SDS-PAGE); Mycobacterium tuberculosis [Raffaelli 2004]
- 33000 Da (or trimer, 2 * 33000, SDS-PAGE); Mycobacterium tuberculosis [Raffaelli 2004]
- 34000 Da (8 * 34000, SDS-PAGE); Columba sp. [Apps 1975]
- 34300 Da (2 * 34300, SDS-PAGE); Corynebacterium glutamicum [Lindner 2010]
- 35000 Da (subunit); Arabidopsis thaliana [Li 2018]
- 36000 Da (4 * 36000, SDS-PAGE); Corynebacterium glutamicum, Corynebacterium glutamicum subsp. lactofermentum [Shi 2012a]
- 37000 Da (4 * 37000); Pyrococcus horikoshii [Kawai 2008a]
- 37000 Da (4 * 37000, SDS-PAGE); Pyrococcus horikoshii [Sakuraba 2005]
- 37000 Da (subunit); Pyrococcus horikoshii [Li 2018]
- 39114 Da (x * 39114, calculation from nucleotide sequence); Micrococcus flavus [Kawai 2003]
- 410000 Ca2+-calmodulin-independent NAD+ kinase, gel filtration; Avena sativa [Gallais 2001]
- 43000 Da (2 * 43000, SDS-PAGE); Homo sapiens [Ohashi 2012]
- 43000 Da (4 * 43000, SDS-PAGE); Homo sapiens [Ohashi 2011]
- 43300 Da (2 * 43300, calculated from amino acid sequence); Homo sapiens [Ohashi 2012]
- 46000 Da (x * 46000); Saccharomyces cerevisiae [Kawai 2008a]
- 480000 Da (gel filtration); Saccharomyces cerevisiae [Shi 2005]
- 49000 Da (4 * 49000); Homo sapiens [Kawai 2008a]
- 49228 Da (4 * 49228, calculation from nucleotide sequence); Homo sapiens [Lerner 2001]
- 58200 Da; Arabidopsis thaliana [Turner 2004]
- 58200 Da (subunit); Arabidopsis thaliana [Li 2018]
- 60000 Da (6 * 60000); Saccharomyces cerevisiae [Kawai 2008a]
- 60000 Da (6 * 60000, Utr1p); Saccharomyces cerevisiae [Kawai 2008a]
- 60000 Da (6 * 60000, Yef1p); Saccharomyces cerevisiae [Kawai 2008a]
- 60000 Da (8 * 60000); Saccharomyces cerevisiae [Kawai 2008a]
- 60000 Da (8 * 60000, SDS-PAGE); Saccharomyces cerevisiae [Shi 2005]
- 60000 Da (gel filtration); Bacillus subtilis [Garavaglia 2003]
- 60000 Da (subunit); Strongylocentrotus purpuratus [Li 2018]
- 63000 Ca2+-calmodulin-dependent isoenzyme; Avena sativa [Gallais 2001]
- 64000 Da (gel filtration); Sphingomonas sp. [Ochiai 2004]
- 68000 Da (gel filtration); Euglena gracilis [Stephan 2000a]
- 75000 Da (gel filtration); Homo sapiens [Ohashi 2012]
- 82000 Da (gel filtration); Mycobacterium tuberculosis [Raffaelli 2004]

pH optimum:
- 6.5; Strongylocentrotus purpuratus [Blomquist 1980, Blomquist 1973]
- 6.5 (enzyme immobilized on CNBr-activated Sepharose 4B, phosphate buffer); Gallus gallus [Ji 1984]
- 6.8; Bacillus licheniformis, Pyrococcus horikoshii [Zerez 1986, Sakuraba 2005]
- 6.8-7; Spinacia oleracea, Nicotiana tabacum [McGuiness 1985]
- 7; Gallus gallus, Oryctolagus cuniculus [McGuiness 1985]
- 7 (native enzyme, phosphate buffer, Tris-HCl buffer); Gallus gallus [Ji 1984]
- 7-7.6 (enzyme from liver); Columba sp. [McGuiness 1985]
- 7-9.5; Homo sapiens [Williams 1985]
- 7.1 (for polyphosphate-dependent activity); Corynebacterium glutamicum [Lindner 2010]
- 7.2-8; Azotobacter vinelandii [McGuiness 1985]
- 7.2-8 (enzyme from heart muscle); Columba sp. [McGuiness 1985]
- 7.3 (for ATP-dependent activity); Corynebacterium glutamicum [Lindner 2010]
- 7.4-7.5; Rattus norvegicus [McGuiness 1985]
- 7.5; Entamoeba histolytica, Corynebacterium glutamicum subsp. lactofermentum [Jeelani 2013, Shi 2012a]
- 7.5 (Tris/HCl buffer); Escherichia coli [Kawai 2001]
- 7.5 (enzyme immobilized on CNBr-activated Sepharose 4B, Tris-HCl buffer); Gallus gallus [Ji 1984]
- 7.6; Methanocaldococcus jannaschii [Kawai 2005]
- 7.8; Homo sapiens [Lerner 2001]
- 7.9; Arabidopsis thaliana [Turner 2004]
- 7.9 (isoforms NADK1, NADK2); Arabidopsis thaliana [Turner 2004]
- 8; Arabidopsis thaliana, Sphingomonas sp., Corynebacterium glutamicum, Homo sapiens [Turner 2004, Ochiai 2004, Shi 2012a, Ohashi 2011]
- 8 (50 mM Hepes-KOH buffer or tricine-KOH buffer); Pisum sativum [Muto 1983]
- 8 (calmodulin-dependent isoform); Arabidopsis thaliana [Turner 2004]
- 8.5; Saccharomyces cerevisiae [Shi 2005]
- 9 (glycine-NaOH buffer); Bacillus subtilis [Garavaglia 2003]

pH range:
- broad; Arabidopsis thaliana [Turner 2004]
- 5.5-7.5 (about 50% of maximal activity at pH 5.5 and pH 7.5); Strongylocentrotus purpuratus [Blomquist 1973]
- 6-10 (pH 6.0: about 40% of maximal activity, pH 10.0: about 80% of maximal activity); Escherichia coli [Kawai 2001]
- 6-7 (activity decreases sharply below pH 6.0 and above pH 7.0); Strongylocentrotus purpuratus [Blomquist 1980, Blomquist 1973]
- 6.5-7.2 (90% of maximal activity at pH 6.5 and pH 7.2); Bacillus licheniformis [Zerez 1986]
- 6.5-9.5 (pH 6.5: about 35% of maximal activity, pH 9.5: about 90% of maximal activity); Methanocaldococcus jannaschii [Kawai 2005]
- 7-10 (pH 7.0: about 35% of maximal activity, pH 10.0: about 50% of maximal activity); Bacillus subtilis [Garavaglia 2003]
- 7.9; Arabidopsis thaliana [Turner 2004]

Temperature optimum:
- 100 °C; Methanocaldococcus jannaschii [Kawai 2005]
- 35 °C; Bacillus subtilis [Garavaglia 2003]
- 45 °C; Saccharomyces cerevisiae [Shi 2005]
- 50 °C; Homo sapiens [Ohashi 2011]
- 50 °C (native enzyme); Gallus gallus [Ji 1984]
- 55 °C; Homo sapiens [Lerner 2001]
- 55 °C (enzyme immobilized on CNBr-activated Sepharose 4B); Gallus gallus [Ji 1984]
- 55-65 °C; Corynebacterium glutamicum [Lindner 2010]
- 60 °C; Escherichia coli [Kawai 2001]

Temperature range:
- 25-50 °C (25°C: about 45% of maximal activity, 50°C: about 70% of maximal activity); Bacillus subtilis [Garavaglia 2003]
- 37-68 °C (about 50% of maximal activity at 37°C and at 68°C); Escherichia coli [Kawai 2001]
- 50-55 °C; Sphingomonas sp. [Ochiai 2004]
- 80-100 °C (80°C: about 45% of maximal activity, 100°C: optimum); Methanocaldococcus jannaschii [Kawai 2005]

pI:
- 5.9 (isoelectric focusing); Saccharomyces cerevisiae [Tseng 1979]
- 6.5 (calculated from amino acid sequence); Entamoeba histolytica [Jeelani 2013]

pH stability:
- 5 (4°C, 18 h, about 60% loss of activity, irreversible loss of activity); Strongylocentrotus purpuratus [Blomquist 1973]
- 5.5 (rapid inactivation below); Homo sapiens [Lerner 2001]
- 5.5-7 (37°C, 2 h, native and immobilized stable); Gallus gallus [Ji 1984]
- 5.5-7 (4°C, stable for at least 48 h, irreversible loss of activity below pH 5.5); Strongylocentrotus purpuratus [Blomquist 1980]
- 6-7 (4°C, 18 h, stable); Strongylocentrotus purpuratus [Blomquist 1973]
- 7 (the enzyme remains stable at pH 7.0); Corynebacterium glutamicum subsp. lactofermentum [Shi 2012a]
- 7-8 (the enzyme is precipitated and denatured at pH 7.0. Even at pH 8.0, the enzyme is depolymerized and denatured after long-time storing); Corynebacterium glutamicum [Shi 2012a]
- 8 (4°C, 18 h, about 50% loss of activity, loss of activity is reversible by dialysis to pH 6.2); Strongylocentrotus purpuratus [Blomquist 1973]
- 8.5 (4°C, 18 h, about 70% loss of activity, loss of activity is reversible by dialysis to pH 6.2); Strongylocentrotus purpuratus [Blomquist 1973]

Thermal stability:
- ATP, NAD+ and 2-mercaptoethanol stabilize against thermal inactivation; Azotobacter vinelandii [Chung 1967]
- the enzyme immobilized on CNBr-activated Sepharose is more stable against heat than the native enzyme; Gallus gallus [Ji 1984]
- 100 °C (10 min, 20% residual activity); Pyrococcus horikoshii [Sakuraba 2005]
- 20 °C (20 min, 12% loss of activity); Azotobacter vinelandii [Chung 1967]
- 30 °C (20 min, 37% loss of activity); Azotobacter vinelandii [Chung 1967]
- 38 °C (20 min, 70% loss of activity. 5 min, about 50% loss of activity); Azotobacter vinelandii [Chung 1967]
- 40 °C (15 min, 50% loss of activity); Bacillus subtilis [Garavaglia 2003]
- 40 °C (native enzyme and immobilized enzyme, stable); Gallus gallus [Ji 1984]
- 45-60 °C (preheating the enzyme for 1 h at temperatures up to 45°C does not alter the activity. When preheated at 50°C for 1 h, enzyme activity measured at 30°C decreases by 30% and preincubation at 56°C and 60°C leads to a fast and complete loss of activity after 10 and 5 min, respectively); Corynebacterium glutamicum [Lindner 2010]
- 50 °C (10 min, stable); Escherichia coli [Kawai 2001]
- 54 °C (10 min, 50% loss of activity); Saccharomyces cerevisiae [Shi 2005]
- 55 °C (immobilized enzyme is more stable than the native enzyme above 55°C); Gallus gallus [Ji 1984]
- 60 °C (10 min, about 10% loss of activity); Escherichia coli [Kawai 2001]
- 60 °C (5 min, less than 5% loss of activity); Homo sapiens [Lerner 2001]
- 60-68 °C (stable for 5-30 min); Columba sp. [McGuiness 1985]
- 63 °C (10 min, 50% residual activity); Sphingomonas sp. [Ochiai 2004]
- 65 °C (10 min, about 45% loss of activity); Escherichia coli [Kawai 2001]
- 70 °C (60 min, stable in pH-range 4.0-10.5); Pyrococcus horikoshii [Sakuraba 2005]
- 70 °C (preheating the enzyme for 2 h at temperatures up to 70°C does not alter the ATP-NAD+ kinase activity significantly (less than 10% of the activity lost)); Corynebacterium glutamicum subsp. lactofermentum [Shi 2012a]
- 70 °C (preincubating the enzyme for 2 h at 70°C results in a loss of 50% of its activity); Corynebacterium glutamicum [Shi 2012a]
- 95 °C (10 min, stable); Pyrococcus horikoshii [Sakuraba 2005]

Stability:
- dialysis at 4°C for 18 h against buffer at pH 8.5 results in loss of 80% of the activity; Strongylocentrotus purpuratus [Blomquist 1980]
- liver enzyme can be dialyzed at 4°C for at least 16 h with loss of activity and is also stable towards freezing and thawing; Columba sp. [McGuiness 1985]
- liver preparation is unstable to dialysis and repeated freezing and thawing; Oryctolagus cuniculus [McGuiness 1985]
- partial loss of activity after freezing and thawing; Avena sativa [Gallais 2001]
- stability is enhanced by immobilization on CNBr-activated Sepharose 4B; Gallus gallus [Ji 1984]
- unstable; Arabidopsis thaliana [Turner 2004]
- unstable, loses activity at room temperature overnight; Arabidopsis thaliana [Turner 2004]

Storage:
- -20°C, stable for several weeks; Mycobacterium tuberculosis [Raffaelli 2004]
- -30 or -80°C, 10-15% (v/v) glycerol, at least 3 months, no loss of activity; Entamoeba histolytica [Jeelani 2013]
- -80°C, 30% v/v glycerol, stable for more than 3 months; Avena sativa [Gallais 2001]
- 4°C, 0.1 M phosphate buffer, pH 7.5, activity of the native enzyme is entirely lost after 55 days, enzyme immobilized and CNBr-activated Sepharose 4B retains activity without any detectable loss of after 70 days; Gallus gallus [Ji 1984]
- 4°C, 80% loss of activity after 7 days, no loss of activity after 5 days in presence of serum albumin; Cyberlindnera jadinii [McGuiness 1985]
- 4°C, stored as a slurry in 60% saturated (NH4)2SO4 stable for at least 2 weeks; Strongylocentrotus purpuratus [Blomquist 1980]
- precipitation during dialysis against phosphate buffer without NaCl and imidazole, storage in 0.5 M NaCl and 0.5 M imidazole at 4°C for up to 2 months without loss of activity; Pyrococcus horikoshii [Sakuraba 2005]
- unstable; Arabidopsis thaliana [Turner 2004]

Crystal structure:
- apo form of Ppnk at 2.8 A resolution. Crystals belong to space group C2 (a=140.2, b=69.4, c=106.4 A, and beta=130°). Holo form of Ppnk complexed with NAD+ at 2.6 A resolution. Crystals belong space group to P62 (a=b=110.5 and c=108.9 A). Overall structures of apo-Ppnk and Ppnk-NAD consist of an N-domain (residues 1-138 and 279-283), a C-domain (residues 139-278), and a C-terminal tail (residues 284-307); Mycobacterium tuberculosis [Kawai 2008a]
- by hanging-drop-based sparse-matrix screening strategy. NAD kinase crystallized in complex with its substrate NAD, its product NADP, or two synthesized NAD mimics, at near 2 A resolution. D45N mutant using the I222 5'-thioacetyladenosine-bound crystal form, to 2.2 A resolution, and mutant H223E; Listeria monocytogenes [Poncet-Montange 2007]
- crystals of SeMet-containing PPNK_THEMA are obtained at room temperature in hanging drops. Crystal structure of inorganic polyphosphate/ATP-NAD kinase is determined at 2.3 A resolution. The crystal structure is solved using single-wavelength anomalous diffraction data collected at the Se absorption-peak wavelength in a state in which no cofactors or substrates are bound. It revealed that the 258-amino-acid protein is folded into two distinct domains. The N-terminal alpha/beta-domain spans the first 100 amino acids and the last 30 amino acids of the polypeptide and has several topological matches in the PDB, whereas the other domain, which spans the middle 130 residues, adopts a unique beta-sandwich architecture and only appreciably matches the recently deposited PDB structures of NAD kinases; Thermotoga maritima [Oganesyan 2005]
- enzyme bound to compounds 5'-O-propargyl-5'-deoxyadenosine, 5'-azido-5'-deoxyadenosine, 8-bromo-5'-amino-5'-deoxyadenosine, or 8-thioglycolic-5'-azido-5'-deoxyadenosine, using 30 mM sodium bromide, 220 mM potassium citrate, pH 4.8-5.1, 6% glycerol, 15%-16% (w/v) polyethylene glycol 400; Listeria monocytogenes [Gelin 2012]
- in complex with ATP, NAD, or NADP, AMP portion of ATP uses the same binding site as the nicotinamide ribose portion of NAD/NADP; Archaeoglobus fulgidus [Liu 2005]
- in complex with NAD+; Mycobacterium tuberculosis [Mori 2005a, Mori 2004]
- recombinant enzyme, crystallization by hanging-drop vapour-diffusion method with polyethylene glycol 4000 as the precipitant; Mycobacterium tuberculosis [Mori 2001]
- T-state of protein; Mycobacterium tuberculosis [Garavaglia 2004]

References:
[Butler 1982] Butler, J.R.; McGuinness, E.T. Candida utilis NAD+ kinase: purification, properties and affinity gel studies (1982), Int. J. Biochem., 14, 839-844.
[Chung 1967] Chung, A.E. Nicotinamide adenine dinucleotide kinase from Azotobacter vinelandii. I. Purification and properties of the enzyme (1967), J. Biol. Chem., 242, 1182-1186.
[Blomquist 1980] Blomquist, C.H. NAD+ kinase from sea urchin eggs (1980), Methods Enzymol., 66, 101-104.
[Blomquist 1973] Blomquist, C.H. Partial purification and characterization of nicotinamide adenine dinucleotide kinase from sea urchin eggs (1973), J. Biol. Chem., 248, 7044-7048.
[Ji 1984] Ji, X.; Li, H.; Yuan, Z.; Liu, S. Immobilization of NAD kinase (1984), Ann. N. Y. Acad. Sci., 434, 264-266.
[Apps 1975] Apps, D.K. Pigeon-liver NAD kinase. The structural and kinetic basis of regulation of NADPH (1975), Eur. J. Biochem., 55, 475-483.
[Zerez 1986] Zerez, C.R.; Moul, D.E.; Andreoli, A.J. NAD kinase from Bacillus licheniformis: inhibition by NADP and other properties (1986), Arch. Microbiol., 144, 313-316.
[Tseng 1979] Tseng, Y.M.; Harris, B.G.; Jacobson, M.K. Isolation and characterization of yeast nicotinamide adenine dinucleotide kinase (1979), Biochim. Biophys. Acta, 568, 205-214.
[Garavaglia 2003] Garavaglia, S.; Galizzi, A.; Rizzi, M. Allosteric regulation of Bacillus subtilis NAD kinase by quinolinic acid (2003), J. Bacteriol., 185, 4844-4850.
[Mori 2001] Mori, S.; Kawai, S.; Mikami, B.; Murata, K. Crystallization and preliminary X-ray analysis of NAD kinase from Mycobacterium tuberculosis H37Rv (2001), Acta Crystallogr. Sect. D, 57, 1319-1320.
[Kawai 2001] Kawai, S.; Mori, S.; Mukai, T.; Hashimoto, W.; Murata, K. Molecular characterization of Escherichia coli NAD kinase (2001), Eur. J. Biochem., 268, 4359-4365.
[Kawai 2003] Kawai, S.; Mori, S.; Murata, K. Primary structure of inorganic polyphosphate/ATP-NAD kinase from Micrococcus flavus, and occurrence of substrate inorganic polyphosphate for the enzyme (2003), Biosci. Biotechnol. Biochem., 67, 1751-1760.
[Stephan 2000a] Stephan, C.; Renard, M.; Montrichard, F. Evidence for the existence of two soluble NAD(+) kinase isoenzymes in Euglena gracilis Z (2000), Int. J. Biochem. Cell Biol., 32, 855-863.
[Lerner 2001] Lerner, F.; Niere, M.; Ludwig, A.; Ziegler, M. Structural and functional characterization of human NAD kinase (2001), Biochem. Biophys. Res. Commun., 288, 69-74.
[Muto 1983] Muto, S. Kinetic nature of calmodulin-dependent NAD kinase from pea seedlings (1983), Z. Pflanzenphysiol., 109, 385-393.
[Williams 1985] Williams, M.B.; Jones, H.P. Calmodulin-dependent NAD kinase of human neutrophils (1985), Arch. Biochem. Biophys., 237, 80-87.
[McGuiness 1985] McGuiness, E.T.; Butler, J.R. NAD+ kinase-a review (1985), Int. J. Biochem., 17, 1-11.
[Gallais 2001] Gallais, S.; de Crescenzo, M.A.; Laval-Martin, D.L. Characterization of soluble calcium calmodulin-dependent and -independent NAD+ kinases from Avena sativa seeds (2001), Aust. J. Plant Physiol., 28, 363-371.
[Turner 2004] Turner, W.L.; Waller, J.C.; Vanderbeld, B.; Snedden, W.A. Cloning and characterization of two NAD kinases from Arabidopsis. identification of a calmodulin binding isoform (2004), Plant Physiol., 135, 1243-1255.
[Sakuraba 2005] Sakuraba, H.; Kawakami, R.; Ohshima, T. First archaeal inorganic polyphosphate/ATP-dependent NAD kinase, from hyperthermophilic archaeon Pyrococcus horikoshii: cloning, expression, and characterization (2005), Appl. Environ. Microbiol., 71, 4352-4358.
[Mori 2005a] Mori, S.; Yamasaki, M.; Maruyama, Y.; Momma, K.; Kawai, S.; Hashimoto, W.; Mikami, B.; Murata, K. NAD-binding mode and the significance of intersubunit contact revealed by the crystal structure of Mycobacterium tuberculosis NAD kinase-NAD complex (2005), Biochem. Biophys. Res. Commun., 327, 500-508.
[Raffaelli 2004] Raffaelli, N.; Finaurini, L.; Mazzola, F.; Pucci, L.; Sorci, L.; Amici, A.; Magni, G. Characterization of Mycobacterium tuberculosis NAD kinase: functional analysis of the full-length enzyme by site-directed mutagenesis (2004), Biochemistry, 43, 7610-7617.
[Shi 2005] Shi, F.; Kawai, S.; Mori, S.; Kono, E.; Murata, K. Identification of ATP-NADH kinase isozymes and their contribution to supply of NADP(H) in Saccharomyces cerevisiae (2005), FEBS J., 272, 3337-3349.
[Garavaglia 2004] Garavaglia, S.; Raffaelli, N.; Finaurini, L.; Magni, G.; Rizzi, M. A novel fold revealed by Mycobacterium tuberculosis NAD kinase, a key allosteric enzyme in NADP biosynthesis (2004), J. Biol. Chem., 279, 40980-40986.
[Mori 2005b] Mori, S.; Kawai, S.; Shi, F.; Mikami, B.; Murata, K. Molecular conversion of NAD Kinase to NADH kinase through single amino acid residue substitution (2005), J. Biol. Chem., 280, 24104-24112.
[Mori 2004] Mori, S.; Yamasaki, M.; Maruyama, Y.; Momma, K.; Kawai, S.; Hashimoto, W.; Mikami, B.; Murata, K. Crystallographic studies of Mycobacterium tuberculosis polyphosphate/ATP-NAD kinase complexed with NAD (2004), J. Biosci. Bioeng., 98, 391-393.
[Liu 2005] Liu, J.; Lou, Y.; Yokota, H.; Adams, P.D.; Kim, R.; Kim, S.H. Crystal structures of an NAD kinase from Archaeoglobus fulgidus in complex with ATP, NAD, or NADP (2005), J. Mol. Biol., 354, 289-303.
[Chai 2005] Chai, M.F.; Chen, Q.J.; An, R.; Chen, Y.M.; Chen, J.; Wang, X.C. NADK2, an Arabidopsis chloroplastic NAD kinase, plays a vital role in both chlorophyll synthesis and chloroplast protection (2005), Plant Mol. Biol., 59, 553-564.
[Ochiai 2004] Ochiai, A.; Mori, S.; Kawai, S.; Murata, K. Overexpression, purification, and characterization of ATP-NAD kinase of Sphingomonas sp. A1 (2004), Protein Expr. Purif., 36, 124-130.
[Oganesyan 2005] Oganesyan, V.; Huang, C.; Adams, P.D.; Jancarik, J.; Yokota, H.A.; Kim, R.; Kim, S.H. Structure of a NAD kinase from Thermotoga maritima at 2.3 A resolution (2005), Acta Crystallogr. Sect. F, 61, 640-646.
[Kawai 2005] Kawai, S.; Fukuda, C.; Mukai, T.; Murata, K. MJ0917 in archaeon Methanococcus jannaschii is a novel NADP phosphatase/NAD kinase (2005), J. Biol. Chem., 280, 39200-39207.
[Grose 2006] Grose, J.H.; Joss, L.; Velick, S.F.; Roth, J.R. Evidence that feedback inhibition of NAD kinase controls responses to oxidative stress (2006), Proc. Natl. Acad. Sci. USA, 103, 7601-7606.
[Kawai 2008a] Kawai, S.; Murata, K. Structure and function of NAD kinase and NADP phosphatase: key enzymes that regulate the intracellular balance of NAD(H) and NADP(H) (2008), Biosci. Biotechnol. Biochem., 72, 919-930.
[Poncet-Montange 2007] Poncet-Montange, G.; Assairi, L.; Arold, S.; Pochet, S.; Labesse, G. NAD kinases use substrate-assisted catalysis for specific recognition of NAD (2007), J. Biol. Chem., 282, 33925-33934.
[Lindner 2010] Lindner, S.N.; Niederholtmeyer, H.; Schmitz, K.; Schoberth, S.M.; Wendisch, V.F. Polyphosphate/ATP-dependent NAD kinase of Corynebacterium glutamicum: biochemical properties and impact of ppnK overexpression on lysine production (2010), Appl. Microbiol. Biotechnol., 87, 583-593.
[Jeelani 2013] Jeelani, G.; Husain, A.; Sato, D.; Soga, T.; Suematsu, M.; Nozaki, T. Biochemical and functional characterization of novel NADH kinase in the enteric protozoan parasite Entamoeba histolytica (2013), Biochimie, 95, 309-319.
[Shi 2012a] Shi, F.; Huan, X.; Wang, X.; Ning, J. Overexpression of NAD kinases improves the L-isoleucine biosynthesis in Corynebacterium glutamicum ssp. lactofermentum (2012), Enzyme Microb. Technol., 51, 73-80.
[Gao 2012] Gao, H.; Xu, X. The cyanobacterial NAD kinase gene sll1415 is required for photoheterotrophic growth and cellular redox homeostasis in Synechocystis sp. strain PCC 6803 (2012), J. Bacteriol., 194, 218-224.
[Ohashi 2011] Ohashi, K.; Kawai, S.; Koshimizu, M.; Murata, K. NADPH regulates human NAD kinase, a NADP+-biosynthetic enzyme (2011), Mol. Cell. Biochem., 355, 57-64.
[Ohashi 2012] Ohashi, K.; Kawai, S.; Murata, K. Identification and characterization of a human mitochondrial NAD kinase (2012), Nat. Commun., 3, 1248.
[Gelin 2012] Gelin, M.; Poncet-Montange, G.; Assairi, L.; Morellato, L.; Huteau, V.; Dugue, L.; Dussurget, O.; Pochet, S.; Labesse, G. Screening and in situ synthesis using crystals of a NAD kinase lead to a potent antistaphylococcal compound (2012), Structure, 20, 1107-1117.
[Prasad 2017] Prasad, U.V.; Vasu, D.; Gowtham, R.R.; Pradeep, C.K.; Swarupa, V.; Yeswanth, S.; Choudhary, A.; Sarma, P.V.G.K. Cloning, expression and characterization of NAD kinase from Staphylococcus aureus involved in the formation of NADP(H) a key molecule in the maintaining of redox status and biofilm formation (2017), Adv. Biomed. Res., 6, 97 .
[Rabani 2020] Rabani, R.; Cossette, C.; Graham, F.; Powell, W.S. Protein kinase C activates NAD kinase in human neutrophils (2020), Free Radic. Biol. Med., 161, 50-59 .
[Li 2018] Li, B.; Wang, X.; Tai, L.; Ma, T.; Shalmani, A.; Liu, W.; Li, W.; Chen, K. NAD kinases Metabolic targets controlling redox co-enzymes and reducing power partitioning in plant stress and development (2018), Front. Plant Sci., 9, 379 .
[Hoxhaj 2019] Hoxhaj, G.; Ben-Sahra, I.; Lockwood, S.E.; Timson, R.C.; Byles, V.; Henning, G.T.; Gao, P.; Selfors, L.M.; Asara, J.M.; Manning, B.D. Direct stimulation of NADP+ synthesis through Akt-mediated phosphorylation of NAD kinase (2019), Science, 363, 1088-1092 .